NrdR regulon
Erythrobacter litoralis HTCC2594, RegPrecise 3

Biological process: Deoxyribonucleotide biosynthesis
Effector: Deoxyribonucleotides
Regulator family: NrdR
Regulator locus tag: ELI_05640
Regulog: NrdR - Sphingomonadales
Regulator type: Transcription factor
Regulation mode: repressor
Size: 2 genes in 2 operons
Method: comparative genomics reconstruction; positions are relative to the first gene's start codon

Regulated operons:
Operon nrdB
  Sites: CCACAAGATGTCGTTG at -87 (score 4.7); CCACCACATATTGATT at -43 (score 3.8)
  nrdB (ELI_11600): Ribonucleotide reductase of class Ia (aerobic), beta subunit (EC 1.17.4.1)
Operon nrdA
  Sites: ATTCAGTATCTAGTGG at -294 (score 4.2); CCCCAAAACCTAGTTG at -261 (score 4.1)
  nrdA (ELI_11635): Ribonucleotide reductase of class Ia (aerobic), alpha subunit (EC 1.17.4.1)
